MNXR149645: isoflavone 2'-hydroxylase

Reaction: daidzein (MNXM1227) + a reduced flavin (MNXM728238) + O2 (MNXM735438) = 2'-hydroxydaidzein (MNXM3151) + an oxidized flavin (MNXM729100) + H2O (WATER)
Not balanced or not checked.
Compounds:
- daidzein (MNXM1227; chebi:77764), C15H9O4, charge -1, SMILES O=C1C(C2=CC=C(O)C=C2)=COC2=C1C=CC([O-])=C2
- a reduced flavin (MNXM728238; chebi:62787), C12H11N4O2*, charge 0, SMILES [*]N1C2=CC(C)=C(C)C=C2NC2=C1NC(=O)NC2=O
- O2 (MNXM735438; chebi:15379), O2, charge 0, SMILES O=O
- 2'-hydroxydaidzein (MNXM3151; chebi:77800), C15H9O5, charge -1, SMILES O=C1C(C2=C(O)C=C(O)C=C2)=COC2=C1C=CC([O-])=C2
- an oxidized flavin (MNXM729100; chebi:60531), C12H8N4O2*, charge -1, SMILES [*]N1C2=CC(C)=C(C)C=C2N=C2C(=O)[N-]C(=O)N=C21
- H2O (WATER; mnx:WATER), H2O, charge 0, SMILES [H]O[H]
EC numbers: 1.14.14.90 (isoflavone 2'-hydroxylase)

The same reaction in each source database:
- MetaCyc RXN-4501: daidzein + a reduced [NADPH-hemoprotein reductase] + dioxygen => 2'-hydroxydaidzein + an oxidized [NADPH-hemoprotein reductase] + H2O
